RANBP1 (Homo sapiens): relations recorded in Comparative Toxicogenomics Database
This database curates links between chemicals and genes. Its gene-to-gene pairs are inferred by rule, often only because both genes are linked to the same chemical, so the cited papers may not show a direct effect.

RANBP1 has its expression controlled by TP53 [PMID 15016801].
RANBP1 has its state changed by ATOX1 [PMID 15359738, 32278528]; ATP7A [PMID 11350187, 14985339, 15359738, 15467011, 15923132, 21336677 and 5 more]; ATP7B [PMID 15359738, 16549536, 24368744, 24522273, 32278528]; CLDN3 [PMID 15359738, 23053666]; CLDN4 [PMID 15359738, 23053666]; MTHFR [PMID 15359738, 24583748]; OGA; SCO1 [PMID 15359738, 21563821]; SCO2 [PMID 15359738, 21563821, 23345593]; SELENBP1 [PMID 15359738, 23720494]; SLC31A1 [PMID 15359738, 25594011, 32278528]; SLC31A2 [PMID 15359738, 24522273]; SMIM1 [PMID 15359738, 23720494].
RANBP1 is affected by 5-fluorouracil; Bisphenol B [PMID 34186270]; Copper [PMID 20971185]; Delta(9)-tetrahydrocannabinol [PMID 18163980, 18454173]; Enterolactone [PMID 19167446]; Lactic Acid [PMID 30851411]; N(alpha)-methyl-L-tryptophan [PMID 31054353]; Resveratrol [PMID 23557933]; all-trans-retinoic acid [PMID 23724009]; atrazine [PMID 22378314]; avobenzone [PMID 31016361]; benzo[a]pyrene [PMID 20064835, 20097212, 20504355]; bicalutamide [PMID 15638997]; bis(2-chloroethyl) sulfide [PMID 25102026]; bisphenol A [PMID 21786754, 25181051, 29275510, 30816183, 30903817, 32528016 and 2 more]; bisphenol F [PMID 34186270]; chloropicrin [PMID 26352163]; cisplatin [PMID 20540955]; cobalt dichloride [PMID 19376846]; copper(II) sulfate [PMID 19549813]; coumestrol [PMID 19167446]; cyclosporin A [PMID 20106945]; diazinon [PMID 22964155]; doxorubicin [PMID 29803840]; enzyme inhibitor [PMID 23301498].
RANBP1 is affected by ivermectin [PMID 32959892]; menadione [PMID 20044591]; methotrexate [PMID 24449571]; nickel atom [PMID 24768652, 25583101]; palbociclib [PMID 28620137]; paracetamol [PMID 29067470, 33387578]; phenethyl isothiocyanate; piroxicam [PMID 21858171]; quinoline [PMID 18645022]; ribonucleotide; sarin [PMID 19522546]; silicon dioxide [PMID 25895662]; sodium arsenite [PMID 20050688, 28595984, 34032870]; sulindac sulfide [PMID 12734198]; sunitinib [PMID 31533062]; thapsigargin [PMID 22378314]; triterpene [PMID 18422750]; troglitazone [PMID 19140230]; tunicamycin [PMID 22378314]; urethane [PMID 28818685]; valproic acid [PMID 19101580, 29154799]; vorinostat [PMID 20543569].